# References for The Na+ Transporting Methyltetrahydromethanopterin:Coenzyme M Methyltransferase (NaT-MMM) Family (TC 3.C.1)

Aziz, I., K. Kayastha, S. Kaltwasser, J. Vonck, S. Welsch, B.J. Murphy, J. Kahnt, D. Wu, T. Wagner, S. Shima, and U. Ermler. (2024). Structural and mechanistic basis of the central energy-converting methyltransferase complex of methanogenesis. Proc. Natl. Acad. Sci. USA 121: e2315568121.
Becher, B., V. Müller and G. Gottschalk (1992a). The methyl-tetrahydromethanopterin-coenzyme-M methyltransferase of Methanosarcina strain GO1 is a primary sodium pump. FEMS Microbiol. Lett. 91: 239-244.
Becher, B., V. Müller and G. Gottschalk (1992b). N-5-methyl-tetrahydromethanopterin-coenzyme-M methyltransferase of Methanosarcina strain GO1 is an Na+-translocating membrane protein. J. Bacteriol. 174: 7656-7660
Dimroth, P. (1997). Primary sodium ion translocating enzymes. Biochim. Biophys. Acta 1318: 11-51.
Gottschalk, G. and R.K. Thauer (2001). The Na+-translocating methyltransferase complex from methanogenic archaea. Biochim. Biophys. Acta. 1505: 28-36.
Harms, U., D.S. Weiss, P. Gärtner, D. Linder, and R.K. Thauer. (1995). The energy conserving N5-methyltetrahydromethanopterin:coenzyme M methyltransferase complex from Methanobacterium thermoautotrophicum is composed of eight different subunits. Eur J Biochem 228: 640-648.
Stupperich, E., A. Juza, M. Hoppert and F. Mayer (1993). Cloning, sequencing and immunological characterization of the corrinoid-containing subunit of the N5-methyltetrahydromethanopterin:coenzyme-M methyltransferase from Methanobacterium thermoautotrophicum. Eur. J. Biochem. 217: 115-121.